Candidate Homo sapiens genes, from OCR of the figure and alias matching: SLC31A1, IL10, CPT2, PPARGC1A, CASP12, CASP14, IL18, CYP2E1, TNF, CASP10, CASP9, RXRA, AR, CHPT1, CASP1, CASP7, CASP6, CASP3, MAPK12, TNFRSF1B, CASP4, CASP8, CASP5, MAPK11, MAPK13, MAPK14, CASP2, SLC22A5, ACOX1

Caption: Proposed pathway of urinary carnitine loss by cisplatin in wildtype mice (A) but not in Oct1/2(−/−) mice (B). See Discussion for details. Abbreviations: Acox1, acyl-coenzyme A oxidase; Cpt, carnitine palmitoyltransferase; Ctr1, copper transporter 1 (Slc31a1); Cyp2e1, cytochrome P450 isoform 2e1; Il-1β, interleukin-1β; P38, P38 mitogen-activated protein kinase (P38 MAPK, Mapk14); Oct, organic cation transporter; Octn2, novel organic cation transporter 2; Ppar-α, peroxisome proliferator activated receptor-alpha; Pgc1, peroxisome proliferator activated receptor-gamma-coactivator-1 (Ppargc1α); PPRE, peroxisome proliferator response element; ROS, reactive oxygen species; Rxr-α, retinoid X receptor; Tnf-α, tumor necrosis factor-α; Tnfr2, tumor necrosis factor receptor 2 (Tnfrsf1a).
Paper: Cisplatin-Induced Downregulation of OCTN2 Affects Carnitine (Vitamin BT) Wasting. Cynthia S. Lancaster, et al. Clin Cancer Res. ;16(19):4789-4799. PMC3531239, F5
Pathway figure: Proposed pathway of urinary carnitine loss by cisplatin in wildtype mice (A) but not in Oct1/2(−/−) mice (B)
